A drug

## Properties
  Formula: C16H19BrN2. C4H4O4
  Exact mass: 434.0841
  Mol weight: 435.31

## Efficacy
  Antiallergic, H1 receptor antagonist

## Targets
  HRH1

## Pathways of the targets
  Neuroactive ligand-receptor interaction (hsa04080)
  Inflammatory mediator regulation of TRP channels (hsa04750)

## Class
  Anti-allergic agent
  DG01557  Histamine receptor antagonist
  DG01482  Histamine receptor H1 antagonist

This drug is Dexbrompheniramine maleate (USP).
KEGG drug D03704
Also called: Disomer (TN)

## Classification
  Anatomical Therapeutic Chemical (ATC) classification > R RESPIRATORY SYSTEM > R06 ANTIHISTAMINES FOR SYSTEMIC USE > R06A ANTIHISTAMINES FOR SYSTEMIC USE > R06AB Substituted alkylamines > R06AB06 Dexbrompheniramine
  Drug groups > Anti-allergic agent > DG01557  Histamine receptor antagonist > DG01482  Histamine receptor H1 antagonist
  Target-based classification of drugs > G Protein-coupled receptors > Rhodopsin family > Histamine > HRH1
  Rx-to-OTC switch list in the USA [br08315.html]

## Comment
  ATC code: R06AB06

## Cross-references
  CAS: 2391-03-9
  PubChem: 17397795
  LigandBox: D03704
